# TQB3804
Type: synthetic organic

Targets:
epidermal growth factor receptor [EGFR] (inhibitor, inhibition; pIC50 9.7; human)
epidermal growth factor receptor [EGFR] (inhibitor, inhibition; pIC50 9.8; human)